Pathway figure: Asynchronous DNA translocation mechanism in Polη
Paper: Coordinated Residue
Motions at the Enzyme–Substrate
Interface Promote DNA Translocation in Polymerases. Alessia Visigalli, et al. J Am Chem Soc. 2025 Jun 17;147(26). PMC12232177, F6
Candidate Homo sapiens genes, from OCR of the figure and alias matching: WNT1, INTS1, DESI1, SLC35G1, FGF3, INTS2

Caption: Schematic representation of the asynchronous DNA translocation mechanism in Polη.The transition from the pre-translocation (PRE) to the post-translocation (POST) state occurs via two mutually exclusive pathways, i.e., path1 on the left and path2 on the right. Each path is characterized by an intermediate state (INT1 or INT2). In INT1, the primer strand (red) is fully translocated, adopting the interactions typical of the POST state, while the template strand (blue) retains the PRE state configuration. Conversely, in INT2, the template strand is fully translocated, while the primer strand maintains its PRE state interactions. The final step leads to the fully translocated POST state, where both strands adopt their final positions. Arrows indicate the direction of strand movement
